Pathway: 4-amino-4-deoxy-alpha-L-arabinose undecaprenyl phosphate biosynthesis
Organism: Yersinia pestis bv. Antiqua (strain Nepal516)

Class: Glycolipid biosynthesis

Sub-pathway: 4-amino-4-deoxy-alpha-L-arabinose undecaprenyl phosphate from UDP-4-deoxy-4-formamido-beta-L-arabinose and undecaprenyl phosphate
Step 1 of 2: Undecaprenyl-phosphate 4-deoxy-4-formamido-L-arabinose transferase, gene arnC (YPN_1875), UniProt Q1CIH6, EC 2.4.2.53
  UDP-4-deoxy-4-formamido-beta-L-arabinose + di-trans,octa-cis-undecaprenyl phosphate = 4-deoxy-4-formamido-alpha-L-arabinopyranosyl di-trans,octa-cis-undecaprenyl phosphate + UDP [RHEA:27722]
  Location: Cell inner membrane; Multi-pass membrane protein
  Function: Catalyzes the transfer of 4-deoxy-4-formamido-L-arabinose from UDP to undecaprenyl phosphate. The modified arabinose is attached to lipid A and is required for resistance to polymyxin and cationic antimicrobial peptides.
  Evidence for the pathway: by sequence model
Step 2 of 2: Probable 4-deoxy-4-formamido-L-arabinose-phosphoundecaprenol deformylase ArnD, gene arnD (YPN_1873), UniProt Q1CIH8, EC 3.5.1.n3
  4-deoxy-4-formamido-alpha-L-arabinopyranosyl di-trans,octa-cis-undecaprenyl phosphate + H2O = 4-amino-4-deoxy-alpha-L-arabinopyranosyl di-trans,octa-cis-undecaprenyl phosphate + formate [RHEA:27734]
  Function: Catalyzes the deformylation of 4-deoxy-4-formamido-L-arabinose-phosphoundecaprenol to 4-amino-4-deoxy-L-arabinose-phosphoundecaprenol. The modified arabinose is attached to lipid A and is required for resistance to polymyxin and cationic antimicrobial peptides.
  Evidence for the pathway: by sequence model
